Pathway figure: MicroRNA-126 induces autophagy by altering cell metabolism in malignant mesothelioma
Paper: MicroRNA-126 induces autophagy by altering cell metabolism in malignant mesothelioma. Marco Tomasetti, et al. Oncotarget. 2016 Jun 14;7(24):36338-36352. PMC5095004, F9
Possible Homo sapiens genes, matched automatically to the figure's text: MIR126, ULK1, FAS, MTOR, MAL

Caption: MIR126 targets the expression of IRS1 resulting in the insulin signaling pathway disruption. This contributes to lower glucose uptake. Upon energy depletion, the AMPK pathway is activated and induces lysosomal autophagy. Inhibition of ACL by MIR126 contributes to citrate accumulation in cytosol, inducing HIF1α activation and stabilization, leading to GLUT-4 upregulation. MIR126 induces PDK down-regulation, which in conjunction with ACL inhibition paradoxically inhibits PDH, possibly due to the high level of NADH and citrate/pyruvate in mitochondrial matrix. The associated HIF1α stabilization results in lipid droplets accumulation (LD) via increased ‘glyceroneogenesis’ []. This complex metabolic program leads to the loss of malignancy in MM. The activated pathways are shown in red. OAA, oxaloacetic acid; Mal, malic acid; PEP, phosphoenolpyruvate.
